matrix remodeling-associated protein 7
KEGG ortholog K24401
Symbol: MXRA7

Genes in model organisms:
* Homo sapiens (human): MXRA7
